Reaction: NADH (MNXM10) + H(+) (MNXM1) + D-apionolactone (MNXM746374) = D-apiofuranose (MNXM491545) + NAD(+) (MNXM8)
Mass and charge balanced.
Compounds:
- NADH (MNXM10; chebi:57945), C21H27N7O14P2, charge -2, SMILES NC(=O)C1=CN([C@@H]2O[C@H](COP(=O)([O-])OP(=O)([O-])OC[C@H]3O[C@@H](N4C=NC5=C4N=CN=C5N)[C@H](O)[C@@H]3O)[C@@H](O)[C@H]2O)C=CC1
- H(+) (MNXM1; mnx:PROTON), H, charge 1, SMILES [H+]
- D-apionolactone (MNXM746374; chebi:141216), C5H8O5, charge 0, SMILES O=C1OC[C@](O)(CO)[C@H]1O
- D-apiofuranose (MNXM491545; chebi:141215), C5H10O5, charge 0, SMILES OC[C@@]1(O)COC(O)[C@@H]1O
- NAD(+) (MNXM8; chebi:57540), C21H26N7O14P2, charge -1, SMILES NC(=O)C1=CC=C[N+]([C@@H]2O[C@H](COP(=O)([O-])OP(=O)([O-])OC[C@H]3O[C@@H](N4C=NC5=C4N=CN=C5N)[C@H](O)[C@@H]3O)[C@@H](O)[C@H]2O)=C1

The same reaction in each source database:
- KEGG: D-Apiofuranose + NAD+ <=> D-Apionolactone + NADH + H+
- MetaCyc: D-apiofuranose + NAD+ => D-apionolactone + NADH + H+
- Rhea: D-apiofuranose + NAD(+) = D-apionolactone + NADH + H(+)

Names: D-apiofuranose:NAD+ 1-oxidoreductase; D-apiose dehydrogenase
EC numbers: 1.1.1.420 (D-apiose dehydrogenase)
Source identifiers: KEGG R12502, MetaCyc RXN-20931, Rhea 57056
MetaNetX MNXR170844
